MNXR107629: phosphoenolpyruvate:protein-L-histidine N-pros-phosphotransferase

Reaction: 2 H(+) + Protein histidine + phosphoenolpyruvate = pyruvate + Protein N(pi)-phospho-L-histidine
Mass and charge balanced.
Compounds:
- H(+) (MNXM1; mnx:PROTON), H, charge 1, SMILES [H+]
- Protein histidine (MNXM3704; keggC:C00615), C7H8N4O2*2, charge 0, SMILES [*]NC(=O)[C@H](CC1=CNC=N1)NC([*])=O
- phosphoenolpyruvate (MNXM73; chebi:58702), C3H2O6P, charge -3, SMILES C=C(OP(=O)([O-])[O-])C(=O)[O-]
- pyruvate (MNXM23; chebi:15361), C3H3O3, charge -1, SMILES CC(=O)C(=O)[O-]
- Protein N(pi)-phospho-L-histidine (MNXM90093; keggC:C04261), C7H9N4O5P*2, charge 0, SMILES [*]NC(=O)[C@H](CC1=CN=CN1P(=O)(O)O)NC([*])=O
EC numbers: 2.7.3.9 (phosphoenolpyruvate--protein phosphotransferase)

The same reaction in each source database:
- KEGG R02628 (phosphoenolpyruvate:protein-L-histidine N-pros-phosphotransferase): Phosphoenolpyruvate + Protein histidine <=> Pyruvate + Protein N(pi)-phospho-L-histidine
- ModelSEED rxn06200 (Phosphoenolpyruvate:protein-L-histidine N-pros-phosphotransferase; R02628): Phosphoenolpyruvate + Protein histidine = Pyruvate + Protein N-pros-phosphohistidine
